Organism: Homo sapiens

Steps (the source gives no order):

Step 1: MET binds TNS4
Equation: TNS4:ITGB1 + HGF:p-4Y-MET dimer → HGF:p-4Y-MET dimer:TNS4:ITGB1
Location: plasma membrane
Activated MET receptor binds the complex of tensin-4 (TNS4) and integrin beta-1 (ITGB1). This interaction involves arginine residue R474 at the SH2 domain of TNS4 and phosphorylated tyrosines Y1349 and Y1356 of MET. Phosphorylated Y1313 of MET contributes to TNS4 binding but the kinase responsible for phosphorylation of MET at Y1313 is not known. TNS4, ITGB1 and MET co-localize at paxillin-positive focal adhesion sites. Binding of MET to TNS4 contributes to cell motility and promotes activation of AKT, but not ERK, downstream of MET. TNS4 is upregulated in colorectal, lung, ovarian and gastric cancer, with concomitant downregulation of TNS3. TNS4 and MET expression correlate in colorectal and ovarian cancer (Muharram et al. 2014).
Where:
  TNS4:ITGB1 = complex of ITGB1, TNS4
  HGF:p-4Y-MET dimer = complex of 2 HGF dimer:p-4Y-MET
  HGF dimer:p-4Y-MET = complex of p-4Y-MET {O4'-phospho-L-tyrosine at 1234, O4'-phospho-L-tyrosine at 1235, O4'-phospho-L-tyrosine at 1349, O4'-phospho-L-tyrosine at 1356}, HGF dimer
  HGF dimer = complex of HGF(495-728), HGF(32-494)
  HGF:p-4Y-MET dimer:TNS4:ITGB1 = complex of TNS4:ITGB1, HGF:p-4Y-MET dimer
Evidence (PubMed): 24814316
Follows, from another pathway: MET dimers autophosphorylate

Step 2: MET binds TNS3
Equation: TNS3 [cytosol] + HGF:p-4Y-MET dimer [plasma membrane] → HGF:p-4Y-MET dimer:TNS3 [plasma membrane]
Activated MET receptor binds to tensin-3 (TNS3). The functional role of this interaction is not known. TNS3 is downregulated in colorectal, lung, ovarian and gastric cancers that show upregulation of tensin-4 (TNS4) (Muharram et al. 2014).
Where:
  HGF:p-4Y-MET dimer:TNS3 = complex of TNS3, HGF:p-4Y-MET dimer
Evidence (PubMed): 24814316
Follows, from another pathway: MET dimers autophosphorylate

Members (5): HGF, ITGB1, MET, TNS3, TNS4

Name of the pathway: MET interacts with TNS proteins
Reactome R-HSA-8875513

Parent pathway: MET promotes cell motility

Interaction of MET with tensin protein TNS4 at focal adhesion sites promotes cell motility through and unknown mechanism. MET also interacts with TNS3, whose expression seems to be inversely correlated with TNS4 (Muharram et al. 2014).
Evidence (PubMed): 24814316